iAM_Pk459: Transport, Lysosomal
Organism: Plasmodium knowlesi strain H
3 reactions and 13 genes.
The model file names no subsystems; reactions are grouped by the subsystem or pathway that their identifiers have in BiGG, VMH, KEGG or MetaCyc, so a group may be only a fragment of its pathway.

reaction | equation | compartment | EC | gene rule | PMID
V-Type ATPase, H+ Transporting, Lysosomal | ATP [cytosol] + H2O [cytosol] => ADP [cytosol] + H+ [lysosome] + Phosphate [cytosol] | several | - | PKNH_0112000 and PKNH_0304200 and PKNH_1216800 and PKNH_0732300 and PKNH_0937900 and PKNH_1205600 and PKNH_1406800 and PKNH_1013900 and PKNH_1117400 and PKNH_1259500 and PKNH_0207400 and PKNH_1412600 and PKNH_0733200 | -
Hydrogen peroxide lysosomal transport via diffusion | Hydrogen peroxide [cytosol] <=> Hydrogen peroxide [lysosome] | several | - | - | -
H2O transport, lysosomal | H2O [cytosol] <=> H2O [lysosome] | several | - | - | -

Genes: PKNH_0112000, PKNH_0304200, PKNH_1216800, PKNH_0732300, PKNH_0937900, PKNH_1205600, PKNH_1406800, PKNH_1013900, PKNH_1117400, PKNH_1259500, PKNH_0207400, PKNH_1412600, PKNH_0733200